acetochlor
Homo sapiens, Comparative Toxicogenomics Database, MeSH C043377

Acetochlor results in increased expression of protein:
- BAD, BAK1, BAX, BID (PMID 25291404)

Acetochlor affects the expression of protein:
- BCL2L1, MCL1 (PMID 25291404)

Acetochlor results in increased cleavage of protein:
- CASP9, PARP1 (PMID 25291404)

Acetochlor results in increased phosphorylation of protein:
- MAPK1, MAPK3 (PMID 25291404)

Acetochlor results in increased activity of protein:
- ABCB1 (PMID 18433974)

Acetochlor results in increased expression of protein modified form:
- CASP3 (PMID 25291404)

Acetochlor binds to protein:
- THRB (PMID 28973306)

Interactions in context:
- ABCB1 protein affects the reaction [acetochlor results in increased susceptibility to Paclitaxel] (PMID 18433974)
- ABCC1 protein results in increased export of acetochlor metabolite (PMID 18433974)
- APLF gene SNP affects the susceptibility to acetochlor (PMID 25622337)
- acetochlor inhibits the reaction [[6-fluorotestosterone co-treated with Norgestrel] binds to and results in increased activity of AR protein] (PMID 33049310)
- 2-(2-amino-3-methoxyphenyl)-4H-1-benzopyran-4-one inhibits the reaction [acetochlor results in increased expression of CASP3 protein modified form] (PMID 25291404)
- 2-(2-amino-3-methoxyphenyl)-4H-1-benzopyran-4-one inhibits the reaction [acetochlor results in increased cleavage of CASP9 protein] (PMID 25291404)
- CYP2B6 protein results in increased metabolism of acetochlor (PMID 11133395)
- CYP3A4 protein results in increased metabolism of acetochlor (PMID 11133395)
- [Herbicides results in increased abundance of acetochlor] which affects the methylation of ELMO1-AS1 gene (PMID 34516295)
- acetochlor binds to and results in decreased activity of ESR1 protein (PMID 33049310)
- acetochlor binds to and results in decreased activity of ESR2 protein (PMID 33049310)
- GFRAL gene SNP affects the susceptibility to acetochlor (PMID 25622337)
- 2-(2-amino-3-methoxyphenyl)-4H-1-benzopyran-4-one inhibits the reaction [acetochlor results in increased phosphorylation of MAPK1 protein] (PMID 25291404)
- 2-(2-amino-3-methoxyphenyl)-4H-1-benzopyran-4-one inhibits the reaction [acetochlor results in increased phosphorylation of MAPK3 protein] (PMID 25291404)
- [Herbicides results in increased abundance of acetochlor] which affects the methylation of MSL1 gene (PMID 34516295)
- acetochlor binds to and results in increased activity of NR1I2 protein (PMID 33049310)
- 2-(2-amino-3-methoxyphenyl)-4H-1-benzopyran-4-one inhibits the reaction [acetochlor results in increased cleavage of PARP1 protein] (PMID 25291404)
- acetochlor binds to and results in increased activity of PPARG protein (PMID 33049310)
- [Herbicides results in increased abundance of acetochlor] which affects the methylation of QSOX1 gene (PMID 34516295)
- RIMKLB gene SNP affects the susceptibility to acetochlor (PMID 25622337)
- [Herbicides results in increased abundance of acetochlor] which affects the methylation of RNF126 gene (PMID 34516295)
- [Herbicides results in increased abundance of acetochlor] which affects the methylation of RRP9 gene (PMID 34516295)
- acetochlor binds to and results in decreased activity of THRB protein (PMID 33049310)
- [Herbicides results in increased abundance of acetochlor] which affects the methylation of TTC7B gene (PMID 34516295)

Effects on cell and tissue processes:
- acetochlor affects aldosterone secretion, in Adrenal Cortex, Cell Line (PMID 31524045)
- [acetochlor affects aldosterone secretion] which results in decreased secretion of Aldosterone, in Adrenal Cortex, Cell Line (PMID 31524045)
- acetochlor results in increased cellular response to DNA damage stimulus, in Spleen, Lymphocytes, Cell Line (PMID 19591892)
- acetochlor results in increased cellular response to DNA damage stimulus, in Hep G2 Cells (PMID 19591892)
- acetochlor affects DNA methylation on cytosine within a CG sequence, in Blood Cells (PMID 34516295)
- 2-(2-amino-3-methoxyphenyl)-4H-1-benzopyran-4-one inhibits the reaction [acetochlor results in increased positive regulation of apoptotic process], in Lung, Epithelial Cells, Cell Line, Tumor (PMID 25291404)
- acetochlor results in increased positive regulation of ERK1 and ERK2 cascade, in Lung, Epithelial Cells, Cell Line, Tumor (PMID 25291404)
- acetochlor results in increased positive regulation of intrinsic apoptotic signaling pathway, in Lung, Epithelial Cells, Cell Line, Tumor (PMID 25291404)
- acetochlor results in increased positive regulation of reactive oxygen species biosynthetic process, in Lung, Epithelial Cells, Cell Line, Tumor (PMID 25291404)
- acetochlor results in increased positive regulation of release of cytochrome c from mitochondria, in Lung, Epithelial Cells, Cell Line, Tumor (PMID 25291404)
- [[Pesticides results in increased abundance of acetochlor] which results in increased positive regulation of thyroid hormone generation] which results in increased abundance of Thyroxine, in Serum (PMID 31362416)
